Txn1 (MGI:MGI:98874)
Organism: Mus musculus
Type: Gene Ontology causal activity model

Annotated activities:
- Txn1 acts causally upstream of or within cell redox homeostasis (input Dnajb5) [direct assay: PMID 18555775]
- Txn1 acts causally upstream of or within negative regulation of transcription by RNA polymerase II (input Nppa) [genetic interaction: PMID 18555775]
- Txn1 acts causally upstream of or within negative regulation of protein export from nucleus [direct assay: PMID 18555775]
- Txn1 has protein binding; input Txnip [physical interaction: PMID 18555775]
- Txn1 has protein-disulfide reductase activity; input Dnajb5 [direct assay: PMID 18555775]
Other statements:
- Txn1 (located in cytoplasm) [direct assay: PMID 11213470]
- Txn1 (located in cytosol (part of cardiac muscle cell; part of heart)) [direct assay: PMID 18555775]
- Txn1 (located in mitochondrion (part of brain)) [high throughput direct assay: PMID 14651853]
- Txn1 (located in mitochondrion (part of heart)) [high throughput direct assay: PMID 14651853]
- Txn1 (located in mitochondrion (part of liver)) [high throughput direct assay: PMID 14651853]
- Txn1 (located in mitochondrion (part of metanephros)) [high throughput direct assay: PMID 14651853]
- Txn1 (located in mitochondrion) [high throughput direct assay: PMID 18614015]
- Txn1 (located in nucleus (part of cardiac muscle cell)) [direct assay: PMID 18555775]
- Txn1 (located in nucleus) [direct assay: PMID 11213470]